Interleukin-11 signaling pathway
Organism: Bos taurus. WikiPathways WP3159.
This pathway was inferred from Homo sapiens pathway WP2332 with a 98.0% conversion rate.
Classified as: interleukin-11 signaling pathway

IL-11 is a multifunctional cytokine that belongs to the gp130 family. It was first isolated from a primate bone marrow derived cell line, PU-34 for its ability to stimulate the proliferation of a plasmacytoma cell line, T1165 which was dependent on IL-6. This cytokine plays an important role in the synthesis, maturation and differentiation of hematopoietic cells. It  also plays significant role in the inhibition of adipocyte differentiation, regulation of trophoblasts invasion and placentation in humans. 

The receptor for IL-11 is IL11RA that uses the common gp130 receptor subunit for signal transduction. The pathways that are activated upon IL-11 stimulation are JAK-STAT, Ras-MAPK, PI3K-AKT and NF-kappa B/p65. Binding of IL-11 with IL-11RA results in the heterodimerization, tyrosine phosphorylation and activation of gp130. The activated IL11RA-gp130 receptor complex further activates Jak family of tyrosine kinases, JAK1 and JAK2. Phosphorylated JAK2 then activates STAT3 and STAT1 that results in their subsequent translocation into the nucleus. The translocated STAT3 then induces the transcription of genes associated with endometrial cell adhesion, gastric inflammation and differentiation of periodontal ligament cells. The activation of STAT3 was shown to be inhibited by the overexpression of Suppressor of cytokine signalling 3 (SOCS3). IL-11 signalling through JAK2/STAT3 has been shown to be crucial for normal placentation in humans and normal development of craniofacial bones and teeth in mice.

In addition to JAK-STAT, IL-11 also activate the Ras-MAPK, PI3K-AKT and NF-kappa B pathways. In response to IL-11, GTP loaded Ras interacts with RAF1 and leads to autophosphorylation of RAF1. Activation of RAF1 leads to the tyrosine phosphorylation and activation of mitogen activated protein kinases (MAPKs) through MEK1 and MEK2. Activation of phospholipase D was triggered by IL-11 leading to the formation of phosphatidic acid, which has also been shown to activate the MAPKs. Transcription factors, ATF1 and CREB1 were activated by these phosphorylated MAPKs through p90 S6 kinase. PI3K-AKT and NF-kappa B/p65 pathways stimulated by IL-11 have been shown to enhance the migration and proliferation of chondrosarcoma cells. In CD4+ T cells, Th2 polarization was induced by IL-11 through NF-kappa B inhibition. SRC, FYN and YES, members of Src family of tyrosine kinases were also activated in response to IL-11 signalling.

Please access this pathway at NetSlim database.

Steps of the pathway:
- IL6ST {P} -> JAK2 {P} + PTPN11 {P} (inhibited by SOCS3)
- JAK2 {P} -> (PIK3R2 {P}, PIK3R1 {P}) + PPP2R4 (PTPA) + GRB2 + FYN {P} + PTPN11 {P}
- JAK2 {P} -> STAT3 {P} (dashed line)
- JAK2 {P} -> STAT1 {P} (dashed line)
- (PIK3R2 {P}, PIK3R1 {P}) -> PDPK1 {P} (dashed line)
- (PIK3R2 {P}, PIK3R1 {P}) -> RPS6KB1 {P} (dashed line)
- PDPK1 {P} -> AKT1 {P} (dashed line)
- AKT1 {P} -> Antiapoptotic effects to support mucosal integrity (dashed line)
- RPS6KB1 {P} -> RPS6 {P} (dashed line)
- STAT3 {P} -> STAT3 {P} (dashed line)
- STAT3 {P} drives transcription or translation of BCL2
- STAT3 {P} drives transcription or translation of TGFB1
- STAT3 {P} -> Gastric inflammation and associated tumorigenesis (this step -> BGLAP (transcription/translation); dashed line)
- STAT1 {P} -> STAT1 {P} (dashed line)
- GRB2 -> HRAS (dashed line)
- HRAS -> RAF1 {P}
- RAF1 {P} -> (MAP2K1, MAP2K2) (dashed line)
- (MAP2K1, MAP2K2) -> (MAPK3 {P}, MAPK1 {P}) (dashed line)
- (MAPK3 {P}, MAPK1 {P}) -> RPS6KA1 {P} (this step -> BGLAP (transcription/translation); dashed line)
- YES1 {P} -> (PIK3R2 {P}, PIK3R1 {P}) (dashed line)
- IKBKB {P} -> RELA {P} (dashed line)
- RELA {P} -> RELA (dashed line)
- RELA drives transcription or translation of ICAM1
- ICAM1 -> Migration of chondrosarcoma cells (dashed line)
- PIAS3 -> PIAS1 (dashed line)
- CY <-> NU
- ATF1 {P} <-> CREB1 {P} (with RPS6KA1 {P}; dashed line)
- ITGA2 -> Endometrial epithelial cell adhesion (dashed line)
- RUNX2 -> Osteoblastic differentiation of periodontal ligament cells (dashed line)

Also drawn, without a connecting line: PIK3R1 {P}; PIK3R2 {P}; MAP2K1; MAPK3 {P}; MAP2K2; PIAS3; IBSP; BIRC5; SOCS3

Gene products (44): IKBKB, PIK3R2, IL6ST, IL11RA, YES1, JAK2, STAT3, IL11, PIK3R1, PTPA, RAF1, HRAS, PTPN11, GRB2, FYN, RPS6, RPS6KA1, AKT1, MAPK3, MAPK1, STAT1, CREB1, ATF1, CHUK, RELA, BIRC5, BCL2, SOCS3, RUNX2, BGLAP, IBSP, ICAM1, SRC, JAK1, TYK2, MAP2K1, MAP2K2, RPS6KB1, FES, TGFB1, PIAS1, PIAS3, ITGA2, PDPK1

Diagram labels: Interleukin-11 Signaling Pathway; Label; Inhibition; Phosphatidic; acid; LEGEND; Protein; mRNA; Small molecule; Protein-protein interaction; Leads to through unknown mechanism; Positive regulation of gene expression; Leads to positive regulation of gene expression; Transport; Induced catalysis; Induced activation; Translocation; Cytoplasm; Nucleus; CD4+ T cells; Regulation of; macrophage effector function